MNXR199812: CDP-2,3-bis-(O-geranylgeranyl)-sn-glycerol synthase

Reaction: CTP (MNXM1103718) + 2,3-bis-O-(geranylfarnesyl)-sn-glycerol 1-phosphate (MNXM1378081) + H(+) (MNXM1) = diphosphate (MNXM11) + CDP-2,3-bis-O-geranylfarnesyl-sn-glycerol (MNXM1559707)
Mass and charge balanced.
Compounds:
- CTP (MNXM1103718; chebi:37563), C9H12N3O14P3, charge -4, SMILES NC1=NC(=O)N([C@@H]2O[C@H](COP(=O)([O-])OP(=O)([O-])OP(=O)([O-])[O-])[C@@H](O)[C@H]2O)C=C1
- 2,3-bis-O-(geranylfarnesyl)-sn-glycerol 1-phosphate (MNXM1378081; chebi:193088), C53H87O6P, charge -2, SMILES CC(C)=CCC/C(C)=C/CC/C(C)=C/CC/C(C)=C/CC/C(C)=C/COC[C@@H](COP(=O)([O-])[O-])OC/C=C(\C)CC/C=C(\C)CC/C=C(\C)CC/C=C(\C)CCC=C(C)C
- H(+) (MNXM1; mnx:PROTON), H, charge 1, SMILES [H+]
- diphosphate (MNXM11; chebi:33019), HO7P2, charge -3, SMILES [H]OP(=O)([O-])OP(=O)([O-])[O-]
- CDP-2,3-bis-O-geranylfarnesyl-sn-glycerol (MNXM1559707; metacycM:CPD-25556), C62H99N3O13P2, charge -2, SMILES CC(C)=CCC/C(C)=C/CC/C(C)=C/CC/C(C)=C/CC/C(C)=C/COC[C@@H](COP(=O)([O-])OP(=O)([O-])OC[C@H]1O[C@@H](N2C=CC(N)=NC2=O)[C@H](O)[C@@H]1O)OC/C=C(\C)CC/C=C(\C)CC/C=C(\C)CC/C=C(\C)CCC=C(C)C
EC numbers: 2.7.7.67 (CDP-2,3-bis-(O-geranylgeranyl)-sn-glycerol synthase)

The same reaction in each source database:
- MetaCyc RXN-23123: 2,3-bis-O-geranylfarnesyl-sn-glycerol 1-phosphate + CTP + H+ => CDP-2,3-bis-O-geranylfarnesyl-sn-glycerol + diphosphate
